Slc6a6 (MGI:MGI:98488)
Organism: Mus musculus
Type: Gene Ontology causal activity model

Annotated activities:
- Slc6a6 has beta-alanine transmembrane transporter activity [direct assay: MGI:MGI:51986]
- Slc6a6 acts causally upstream of or within beta-alanine transport [direct assay: MGI:MGI:51986]
- Slc6a6 acts causally upstream of or within taurine transmembrane transport [direct assay: PMID 1465453]
- Slc6a6 has taurine transmembrane transporter activity [direct assay: PMID 1465453]
Other statements:
- Slc6a6 (located in plasma membrane) [curator inference: PMID 1465453]